Cux2 (MGI:MGI:107321)
GO-CAM causal activity model. Organism: Mus musculus.

Annotated activities:
- Cux2 has DNA binding [PMID 15656993]
- Cux2 acts causally upstream of or within negative regulation of DNA-templated transcription [PMID 15656993]
- Cux2 acts causally upstream of or within obsolete cellular response to organic substance [PMID 18794345]
Other statements:
- Cux2 (located in nucleus (part of liver)) [PMID 17412818]
- Cux2 (located in nucleus) [PMID 15656993]